Organism: Parvibaculum lavamentivorans (strain DS-1 / DSM 13023 / NCIMB 13966)

Member: Glycerol-3-phosphate dehydrogenase [NAD(P)+], gene gpsA (Plav_1343), UniProt A7HST0, EC 1.1.1.94
  dihydroxyacetone phosphate + NADH + H(+) => sn-glycerol 3-phosphate + NAD(+) [RHEA:11092]
  dihydroxyacetone phosphate + NADPH + H(+) => sn-glycerol 3-phosphate + NADP(+) [RHEA:11096]
  Location: Cytoplasm
  Evidence for the pathway: by sequence model

Pathway: glycerophospholipid metabolism (membrane lipid metabolism) in Parvibaculum lavamentivorans (strain DS-1 / DSM 13023 / NCIMB 13966).
